Pathway figure: Myeloid-Derived Suppressor Cells Alleviate Renal Fibrosis Progression via Regulation of CCL5-CCR5 Axis
Paper: Myeloid-Derived Suppressor Cells Alleviate Renal Fibrosis Progression via Regulation of CCL5-CCR5 Axis. Yue Qiu, et al. Front Immunol. 2021;12:698894. PMC8460909, F7
Automatic matches of the figure's words to Homo sapiens gene names (unchecked): CCL5, CCR5, SMAD2, SMAD3
Automatic matches of the figure's words to Mus musculus gene names (unchecked): Ccl5, Ccr5, Smad2, Smad3, Eo

Caption: The pictorial summary of induced MDSCs on renal fibrosis. In vitro- and in vivo-induced MDSCs increased their infiltration to injury by promoting CCL5-CCR5 interaction. In addition, they alleviate renal fibrosis to a similar extend by inhibiting TGF-β1/Smad/Snail signaling pathway and rebalance Th1/Treg.
